MNXR186005: reaction in the MetaNetX namespace

Reaction: (9Z)-octadecenoate + Reduced flavin + O2 = (9S,10R)-epoxy-octadecanoate + Flavin + H2O
Not balanced or not checked.
Compounds:
- (9Z)-octadecenoate (MNXM1364393; chebi:30823), C18H33O2, charge -1, SMILES CCCCCCCC/C=C\CCCCCCCC(=O)[O-]
- Reduced flavin (MNXM728242; seedM:cpd21035), C12H11N4O2*, charge 0, SMILES [*]N1C2=CC(C)=C(C)C=C2NC2C(=O)NC(=O)N=C21
- O2 (MNXM735438; chebi:15379), O2, charge 0, SMILES O=O
- (9S,10R)-epoxy-octadecanoate (MNXM1369149; chebi:137461), C18H33O3, charge -1, SMILES CCCCCCCC[C@H]1O[C@H]1CCCCCCCC(=O)[O-]
- Flavin (MNXM729101; seedM:cpd11630), C12H9N4O2*, charge 0, SMILES [*]N1C2=CC(C)=C(C)C=C2N=C2C(=O)NC(=O)N=C21
- H2O (WATER; mnx:WATER), H2O, charge 0, SMILES [H]O[H]

The same reaction in each source database:
- ModelSEED rxn44924: O2 + Oleate + Reduced flavin = H2O + H+ + Flavin + cis-9,10-Epoxystearic acid
